Organism: Influenza A virus (A/Nanchang/11/1996(H1N1))
EC: 3.2.1.18
Specific function: Catalyzes the removal of terminal sialic acid residues from viral and cellular glycoconjugates. Cleaves off the terminal sialic acids on the glycosylated HA during virus budding to facilitate virus release. Additionally helps virus spread through the circulation by further removing sialic acids from the cell surface. These cleavages prevent self-aggregation and ensure the efficient spread of the progeny virus from cell to cell. Otherwise, infection would be limited to one round of replication. Described as a receptor-destroying enzyme because it cleaves a terminal sialic acid from the cellular receptors. May facilitate viral invasion of the upper airways by cleaving the sialic acid moieties on the mucin of the airway epithelial cells. Likely to plays a role in the budding process through its association with lipid rafts during intracellular transport. May additionally display a raft-association independent effect on budding. Plays a role in the determination of host range restriction on replication and virulence. Sialidase activity in late endosome/lysosome traffic seems to enhance virus replication.
Domains: Neur (PF00064)

## Gene Ontology
Biological process: carbohydrate metabolic process; viral budding from plasma membrane
Cellular component: integral to membrane; host cell plasma membrane; virion membrane
Molecular function: metal ion binding; exo-alpha-(2->3)-sialidase activity; exo-alpha-(2->6)-sialidase activity; exo-alpha-(2->8)-sialidase activity

Protein: Neuraminidase (gene NA, UniProt Q07FI2, HMDBP14262)